GTP-binding protein alpha O1 subunit, GO alpha O1 subunit (UniProt Q9TSC8, BMDBP02692)

Organism: Bos taurus
Type: enzyme
General function: Involved in GTP binding

Associated metabolites:
Dopamine